Pathway figure: Cancer-Induced Metabolic Rewiring of Tumor Endothelial Cells
Paper: Cancer-Induced Metabolic Rewiring of Tumor Endothelial Cells. Jacopo Lidonnici, et al. Cancers (Basel). 2022 Jun;14(11):2735. PMC9179421, F1
Candidate Homo sapiens genes, from OCR of the figure and alias matching: HK2, PFKFB3, GLS, TEC, FAS, CPT1A, CDH5

Caption: Overview of tumor endothelial cell (TEC) metabolism. (A) Phenotypically, TECs show a high replication rate coupled to invasiveness, over-expression of receptors, and pro-angiogenic growth factors such as the vascular endothelial growth factor/vascular endothelial growth factor receptor 2 (VEGF/VEGFR2) axis, cytogenetic alterations, stemness and chemotherapy resistance, the ability to grow in serum-free media, and reduced senescence and apoptosis. (B) The main metabolic pathways reported so far in the remodeling of endothelial cell metabolism in cancer context. Proliferating TECs strongly depend on glycolysis and glucose uptake to produce adenosine triphosphate (ATP). Glycolysis provides the energy necessary to guide TEC proliferation and migration; lactate present in tumor microenvironment is imported into TECs through monocarboxylate transporter 1 (MCT-1) and can fuel vessel sprouting by two ways. By activating the nuclear factor kappa-light-chain-enhancer of activated B cells (NF-kB) pathway that up-regulates interleukin 8 (IL-8) and leads to the IL-8 self-stimulation, or by converting into pyruvate that inhibits prolyl hydroxylase (PHD2) activating hypoxia-inducible factor 1 alpha (HIF1α); Fatty acids oxidation (FAO) provides intermediate metabolites and biomass to support sprouting vessels. The EC-specific deletion of both carnitine palmitoyltransferase 1a and 2 (CPT1a and CPT2, respectively), genes that regulate the carnitine shuttle, cause vessel leakage; gasotransmitters such as hydrogen sulfide (H2S) and nitric oxide (NO) play a pleiotropic role by altering the proteome of cells and their pro-angiogenic action affects metabolism; extracellular matrix stiffness promotes tumor vessels formation by yes-associated protein (YAP)/transcriptional coactivator with PDZ-binding motif (TAZ) activation and leads to angiogenesis. The enzymes/transporters directly involved in tumor angiogenesis are highlighted in red. (C) Metabolic interaction within individual pathways in TECs. The Figure was partly generated using Servier Medical Art.Servier Medical Art by Servier is licensed under a Creative Commons Attribution 3.0 Unported License (https://creativecommons.org/licenses/by/3.0/, accessed on 30 March 2022). ↑: High. GLUT1: glucose transporter 1; HK2: hexokinase 2; PPP: pentose phosphate pathway; HBP: hexosamine biosynthetic pathway; G6P: glucose-6-phosphate; PFKFB3: 6-phosphofructo-2-kinase/fructose-2,6-biphosphatase 3; F2,6-BP: Fructose 2,6-bisphosphate; F6P: fructose 6-phosphate; F1,6-BP: fructose 1,6-bisphosphate; OXPHOS: oxidative phosphorylation; FAs: fatty acids; FABP: fatty acid binding protein; TCA cycle: tricaboxylic cycle; dNTPs: deoxyribonucleoside triphosphates; SLC1A5: solute carrier family 1 member 5; GLS: glutaminase; NMDAR: N-methyl-D-aspartate receptor; eNOS: endothelial nitric oxide synthase; ROS: reactive oxygen species; BH4: tetrahydrobiopterin; GSH: glutathione.
